Target: AGPAT2
Organism: Homo sapiens
Identifier: O15120
Protein name: 1-acyl-sn-glycerol-3-phosphate acyltransferase beta

Regulation collected from pathway and interaction resources:
HIF1A (Hypoxia-inducible factor 1-alpha) regulates transcription of AGPAT2 [HTRIdb; PMID 19828020]

Intercellular roles and location: intracellular, transmembrane